A KEGG ortholog group

[Pathways]
PI3K-Akt signaling pathway (map04151)

[Functional classification]
KEGG Orthology (KO) > Brite Hierarchies > Protein families: genetic information processing > Chaperones and folding catalysts
KEGG Orthology (KO) > Brite Hierarchies > Protein families: genetic information processing > Mitochondrial biogenesis
KEGG Orthology (KO) > Brite Hierarchies > Protein families: signaling and cellular processes > Glycosaminoglycan binding proteins
Chaperones and folding catalysts > Other chaperones and cochaperones > Cdc37 / p50
Mitochondrial biogenesis > Mitochondrial quality control factors > Mitophagy factors > Parkin-independent mechanism factors
Glycosaminoglycan binding proteins > Hyaluronan > Intracellular proteins

The ortholog described above: cell division cycle protein 37
KEGG ortholog K09554
Symbol: CDC37

[Genes in model organisms]
Homo sapiens (human): CDC37
Mus musculus (house mouse): Cdc37
Drosophila melanogaster (fruit fly): Cdc37
Caenorhabditis elegans (nematode): cdc-37
Saccharomyces cerevisiae (budding yeast): CDC37
Rattus norvegicus (rat): Cdc37
Danio rerio (zebrafish): cdc37
Schizosaccharomyces pombe (fission yeast): cdc37

[References]
Stepanova L et al. Mammalian p50Cdc37 is a protein kinase-targeting subunit of Hsp90 that binds and stabilizes Cdk4. Genes Dev 10:1491-502 (1996) PMID:8666233
Gaiser AM et al. Cdc37-Hsp90 complexes are responsive to nucleotide-induced conformational changes and binding of further cofactors. J Biol Chem 285:40921-32 (2010) doi:10.1074/jbc.M110.131086
